A KEGG ortholog group

Reactions catalysed:
  Triacylglycerol + CoA <=> 1,2-Diacyl-sn-glycerol + Acyl-CoA (R02251)
  Acyl-CoA + Retinol <=> CoA + Retinyl ester (R02366)
  Palmitoyl-CoA + Retinol <=> CoA + Retinyl palmitate (R02367)
  Palmitoyl-CoA + 11-cis-Retinol <=> CoA + 11-cis-Retinyl palmitate (R08381)

Pathways:
  Glycerolipid metabolism (map00561)
  Retinol metabolism (map00830)
  Metabolic pathways (map01100)
  Biosynthesis of secondary metabolites (map01110)
  Fat digestion and absorption (map04975)

Modules:
  Triacylglycerol biosynthesis (M00089)

Diseases:
  Congenital diarrhea (H01174)

Functional classification:
  Enzymes > 2. Transferases > 2.3  Acyltransferases > 2.3.1  Transferring groups other than aminoacyl groups > 2.3.1.20  diacylglycerol O-acyltransferase
  Enzymes > 2. Transferases > 2.3  Acyltransferases > 2.3.1  Transferring groups other than aminoacyl groups > 2.3.1.75  long-chain-alcohol O-fatty-acyltransferase
  Enzymes > 2. Transferases > 2.3  Acyltransferases > 2.3.1  Transferring groups other than aminoacyl groups > 2.3.1.76  retinol O-fatty-acyltransferase

Name of this ortholog: diacylglycerol O-acyltransferase 1
KEGG ortholog K11155
Symbol: DGAT1
EC: 2.3.1.20, 2.3.1.75, 2.3.1.76

Genes in model organisms:
  Homo sapiens (human): DGAT1
  Mus musculus (house mouse): Dgat1
  Drosophila melanogaster (fruit fly): mdy
  Caenorhabditis elegans (nematode): mboa-2
  Arabidopsis thaliana (thale cress): TAG1
  Rattus norvegicus (rat): Dgat1
  Danio rerio (zebrafish): dgat1a, dgat1b
  Oryza sativa japonica (Japanese rice): DAGAT, DGAT1-2

Cross-references:
  GO: 0004144 0050252

References:
  Shi Y and Cheng D. Beyond triglyceride synthesis: the dynamic functional roles of MGAT and DGAT enzymes in energy metabolism. Am J Physiol Endocrinol Metab 297:E10-8 (2009) doi:10.1152/ajpendo.90949.2008
  Oelkers P et al. Characterization of two human genes encoding acyl coenzyme A:cholesterol acyltransferase-related enzymes. J Biol Chem 273:26765-71 (1998) PMID:9756920
